EC 2.5.1.63: adenosyl-fluoride synthase (BRENDA) (part 1 of 2)
Reaction: S-adenosyl-L-methionine + fluoride = 5'-deoxy-5'-fluoroadenosine + L-methionine
Class: Transferases > Transferring alkyl or aryl groups, other than methyl groups > Transferring alkyl or aryl groups, other than methyl groups (only sub-subclass identified to date)
Synonyms: 5'-deoxy-5'-fluoroadenosine synthase, 5'-FDA synthase, 5'-FDAS, 5'-fluoro-5'-deoxy adenosine synthetase, 5'-fluoro-5'-deoxyadenosine synthase, 5’-fluorodeoxyadenosine synthase, adenosyl-fluoride synthase, FDAS, flA, flA protein, fluorinase, fluorinase enzyme, fluorinase, S-adenosyl-L-methionine, fluorination enzyme, NobA, SAM fluorinase
MetaCyc pathways: fluoroacetate and fluorothreonine biosynthesis; salinosporamide A biosynthesis

Protein in Streptomyces cattleya: studied in [Schaffrath 2003, O’Hagan 2002, Cadicamo 2004, Deng 2006a, O'Hagan 2006, Cobb 2006, Zhu 2007, Deng 2008, Winkler 2008, Iwai 2009, Deng 2006b]; gene flA [Dong 2004]; SCATT_41540 (F8JPG4) [Zhao 2012, Li 2010, Iwai 2011, Eustaquio 2010]; flA (Q70GK9) (gene flA) [Thompson 2014, Thompson 2016a, Thompson 2015, O'Hagan 2015, Wang 2014, Thompson 2016b]; SCATT_41540 (F8JPG4) (gene flA) [Sergeev 2013a, Sergeev 2013b]; flA (Q70GK9) (bifunctional enzyme, catalyzes both the reaction of fluorinase EC 2.5.1.63 and chlorinase Ec 2.5.1.94) [Lowe 2019]
Reaction and mechanism in Streptomyces cattleya: S-adenosyl-L-methionine + fluoride = 5'-deoxy-5'-fluoroadenosine + L-methionine (reaction mechanism, inversion of configuration consistent with a SN2 reaction mechanism) [Cadicamo 2004]; S-adenosyl-L-methionine + fluoride = 5'-deoxy-5'-fluoroadenosine + L-methionine (substrate binding structure involving F156, S158, Y177, and T80, nucleophilic substitution reaction mechanism) [Dong 2004]; S-adenosyl-L-methionine + fluoride = 5'-deoxy-5'-fluoroadenosine + L-methionine (C-F bond formation, the enzyme catalyses an SN2 type reaction mechanism) [Deng 2006a]; S-adenosyl-L-methionine + fluoride = 5'-deoxy-5'-fluoroadenosine + L-methionine (reaction mechanism, overview) [O'Hagan 2006]; S-adenosyl-L-methionine + fluoride = 5'-deoxy-5'-fluoroadenosine + L-methionine (SN2 substitution reaction mechanism, where fluoride ion mediates a nucleophilic attack to the 5'-carbon of the ribose ring of S-adenosyl-L-methionine to give 5'-deoxy-5'-fluoroadenosine. The reaction proceeds with an inversion of configuration at the C-5'carbon) [O'Hagan 2015]
Natural substrates and products in Streptomyces cattleya: S-adenosyl-L-methionine + fluoride -> 5'-deoxy-5'-fluoroadenosine + L-methionine (involved in production of toxic fluoroacetate) [Schaffrath 2003]; S-adenosyl-L-methionine + fluoride -> 5'-deoxy-5'-fluoroadenosine + L-methionine [Cadicamo 2004, Dong 2004, Deng 2006a, Deng 2008, Thompson 2014, Thompson 2015, Wang 2014, Sergeev 2013a, Sergeev 2013b]; fluoroacetate and 4-fluorothreonine accumulate in the fermentation media of Streptomyces cattleya at the mM level, when a fluoride source is added to the growth medium [O'Hagan 2006]; S-adenosyl-L-methionine + fluoride <=> 5'-deoxy-5'-fluoroadenosine + L-methionine [O'Hagan 2006, Thompson 2016a, O'Hagan 2015, Thompson 2016b]; S-adenosyl-L-methionine + fluoride -> 5'-deoxy-5'-fluoroadenosine + L-methionine (first committed enzymatic step on the biosynthetic pathway to the fluorometabolites fluoroacetate and 4-fluorothreonine) [Cobb 2006]; S-adenosyl-L-methionine + fluoride -> 5'-deoxy-5'-fluoroadenosine + L-methionine (18F-tagged substrate with 3 L-amino acid oxidase to remove the byproduct L-methionine enhancing the production reaction, 37°C, 100 mM Tris-HCl buffer, pH 7.5, up to 4 hours, to produce 18F-tagged product, other enzymes can be added to produce several types of nucleosides) [Winkler 2008]; S-adenosyl-L-methionine + fluoride; comment, then products: 20 mg water-absorbing polymer in ionic liquid or 50 mM Tris-HCl buffer, pH 8.0, 50 nM S-adenosyl-L-methionine, 4 mircoM KF, 37°C, exteraction of product 5'-deoxy-5'-fluoroadenosine with diethyl ether 5'-deoxy-5'-fluoroadenosine + L-methionine [Iwai 2009]
Substrates and products in Streptomyces cattleya: S-adenosyl-L-methionine + fluoride -> 5'-deoxy-5'-fluoroadenosine + L-methionine [Schaffrath 2003, O’Hagan 2002, Zhu 2007, Li 2010]; S-adenosyl-L-methionine + fluoride -> 5'-deoxy-5'-fluoroadenosine + L-methionine (reaction mechanism analysis utilizing a stereospecifically labelled substrate (5'R)-[5'-2H]-ATP in a coupled assay, inversion of configuration consistent with a SN2 reaction mechanism; product: i.e. 5'-FDA, NMR product analysis) [Cadicamo 2004]; S-adenosyl-L-methionine + fluoride -> 5'-deoxy-5'-fluoroadenosine + L-methionine (highly specific for S-adenosyl-L-methionine, which is tightly bound to the enzyme at the interface between C-terminal domain of one monomer and the N-terminal domain of the neighbouring monomer) [Dong 2004]; fluorinase coupled enzyme systems for the synthesis of various 18F-labelled compounds, overview [Deng 2006a]; S-adenosyl-L-methionine + fluoride -> 5'-deoxy-5'-fluoroadenosine + L-methionine (C-F bond formation, the enzyme catalyses an SN2 type reaction mechanism) [Deng 2006a]; 2'-deoxyadenosyl-L-methionine + fluoride <=> 2'-deoxy-5'-fluoroadenosine + L-methionine (product: in the reverse reaction the enzyme shows 10% activity with the 2'-deoxy compound compared to the activity with the 5'-derivative) [O'Hagan 2006]; 2'-deoxyadenosyl-L-methionine + fluoride <=> 2'-deoxy-5'-fluoroadenosine + L-methionine (C-F bond formation, substrate binding structure, NMR and mass spectrometry, overview; product: in the reverse reaction the enzyme shows 10% activity with the 2'-deoxy compound compared to the activity with the 5'-derivative) [Cobb 2006]; substrate specificity, the enzyme does not require a planar ribose conformation of the substrate to catalyse C-F bond formation, overview, the enzyme catalyzes also transhalogenation from 2'-deoxy-5'-chloroadenosine to 2'-deoxy-fluoroadenosine via 2'-deoxy-SeAM, overview [Cobb 2006]; S-adenosyl-L-methionine + fluoride <=> 5'-deoxy-5'-fluoroadenosine + L-methionine (C-F bond formation, substrate binding structure, NMR and mass spectrometry, overview) [Cobb 2006]; S-adenosyl-L-methionine + fluoride 20 mg water-absorbing polymer in ionic liquid or 50 mM Tris-HCl buffer, pH 8.0, 50 nM S-adenosyl-L-methionine, 4 mircoM KF, 37°C, exteraction of product 5'-deoxy-5'-fluoroadenosine with diethyl ether; products: 5'-deoxy-5'-fluoroadenosine + L-methionine [Iwai 2009]; S-adenosyl-L-methionine + chloride <=> 5'-deoxy-5'-chloroadenosine + L-methionine [Deng 2006b]
Substrates and products in Streptomyces cattleya: the fluorinase catalyzes a transhalogenation of 5'-chlorodeoxy-2-ethynyladenosine to 5'-fluorodeoxy-2-ethynyladenosine, substrate specificity, the enzyme does have a specificity weakness at the C-2 position of adenine, overview [Thompson 2014]; 5'-deoxy-5'-fluoroadenosine + L-selenomethionine <=> Se-adenosyl-L-selenomethionine + fluoride [Thompson 2016a]; the enzyme binds 5',5'-dideoxy-5'-fluoroadenosine with similar affinity as 5'-deoxy-5'-fluoroadenosine, but does not show formation of Se-adenosyl-L-selenomethionine with added L-selenomethionine as it does with 5'-deoxy-5'-fluoroadenosine. The difluoromethyl group bridges interactions that are essential for activation of the single fluorine in 5'-deoxy-5'-fluoroadenosine. An unusual hydrogen bonding interaction between the hydrogen of the difluoromethyl group and one of the hydroxyl oxygens of the tartrate ligand is also observed. The bridging interactions, coupled with the inherently stronger C-F bond in the difluoromethyl group, offers an explanation for why no reaction is observed [Thompson 2016a]; the fluorinase catalyzes a transhalogenation of 5'-chlorodeoxy-2-ethynyladenosine to 5'-fluorodeoxy-2-ethynyladenosinesubstrate specificity. A two-step radiolabelling protocol of a cancer relevant cRGD peptide is described where the fluorinase enzyme is used to catalyse a transhalogenation reaction to generate [18F]-5'-fluoro-5'-deoxy-2-ethynyladenosine, followed by a radiolabelling reaction with an azide tethered cRGD peptide [Thompson 2015]; methylaza-S-adenosyl-L-methionine + fluoride -> ? (optimal molar ratio of substrate to enzyme in this reaction equals to 112:1 for methylaza-S-adenosyl-L-methionine, modelling of methylaza-S-adenosyl-L-methionine bound in the active site using crystal structure with PDB ID 2V7U, reaction kinetics) [Sergeev 2013b]; S-adenosyl-L-methionine + fluoride -> 5'-deoxy-5'-fluoroadenosine + L-methionine (optimal molar ratio of substrate to enzyme in this reaction equals to 19:1 for S-adenosyl-L-methionine) [Sergeev 2013b]; the enzyme has a specificity tolerance at the 2-position of the adenine base, replacement of hydrogen with an acetylene group at this position gives the modified substrate 5'-chlorodeoxy-2-ethynyladenosine which is an efficient substrate for transhalogenation in the presence of Se-adenosyl-L-selenomethionine. The fluorinase catalyzes a reversible transhalogenation of 5'-chlorodeoxy-2-ethynyladenosine to 5'-fluorodeoxy-2-ethynyladenosine and vice versa using L-selenomethionine and Cl- or F-, respectively. The enzyme is also active in transhalogenation with 5'-chlorodeoxy-2-ethynyladenosine linked to RGD peptides via a PEG linker, overview. The tolerance of the fluorinase to large multimeric peptides suggests that the C-2 position of a chlorinated nucleoside represents a site for the attachment of a diverse range of peptide cargos for use in enzymatic fluorination [Thompson 2016b]
Substrates and products in Streptomyces cattleya: 2'-deoxyadenosyl-L-methionine + fluoride <=> 2'-deoxy-5'-fluoroadenosine + L-methionine [Lowe 2019]; 5-deoxy-5'-bromoadenosine + fluoride <=> 5-deoxy-5'-fluoroadenosine + bromide [Lowe 2019]; 5-deoxy-5'-chloroadenosine + L-methionine <=> S-adenosyl-L-methionine + chloride [Lowe 2019]; 5-deoxy-5'-iodoadenosine + fluoride <=> 5-deoxy-5'-fluoroadenosine + iodide [Lowe 2019]
Metals and ions in Streptomyces cattleya: Mg2+ at 1 mM does not affect enzyme activity [Schaffrath 2003]; K+ (in the coupled assay with SAM synthase and fluorinase) [Cadicamo 2004]; Mg2+ (in the coupled assay with SAM synthase and fluorinase) [Cadicamo 2004]
Activators (+) in Streptomyces cattleya: EDTA (1 mM increases enzyme activity by 25%) [Schaffrath 2003]; EDTA [Wang 2014]
Inhibitors (-) in Streptomyces cattleya: S-adenosyl-L-homocysteine (competent, competitive) [Schaffrath 2003]; sinefungin (weak) [Schaffrath 2003]
Ki in Streptomyces cattleya: 0.029 mM for S-adenosyl-homocysteine [Schaffrath 2003]
KM in Streptomyces cattleya: 0.42 mM for S-adenosyl-L-methionine [Schaffrath 2003]; 8.56 mM for fluoride [Schaffrath 2003]; 0.0008 mM for S-adenosyl-L-methionine (mutant enzyme S158G, in 20 mM sodium phosphate buffer (pH 7.8), at 25°C) [Zhu 2007]; 0.003 mM for S-adenosyl-L-methionine (mutant enzyme T80A, in 20 mM sodium phosphate buffer (pH 7.8), at 25°C) [Zhu 2007]; 0.0047 mM for S-adenosyl-L-methionine (mutant enzyme T80S, in 20 mM sodium phosphate buffer (pH 7.8), at 25°C) [Zhu 2007]; 0.0065 mM for S-adenosyl-L-methionine (wild type enzyme, in 20 mM sodium phosphate buffer (pH 7.8), at 25°C) [Zhu 2007]; 0.0092 mM for S-adenosyl-L-methionine (mutant enzyme S158A, in 20 mM sodium phosphate buffer (pH 7.8), at 25°C) [Zhu 2007]; 1.36 mM for fluoride (mutant enzyme S158G, in 20 mM sodium phosphate buffer (pH 7.8), at 25°C) [Zhu 2007]; 5.4 mM for fluoride (mutant enzyme S158A, in 20 mM sodium phosphate buffer (pH 7.8), at 25°C) [Zhu 2007]; 10.2 mM for fluoride (wild type enzyme, in 20 mM sodium phosphate buffer (pH 7.8), at 25°C) [Zhu 2007]; 18.4 mM for fluoride (mutant enzyme T80S, in 20 mM sodium phosphate buffer (pH 7.8), at 25°C) [Zhu 2007]; 36.8 mM for fluoride (mutant enzyme T80A, in 20 mM sodium phosphate buffer (pH 7.8), at 25°C) [Zhu 2007]; 0.01 mM for S-adenosyl-L-methionine (about, during turnover, pH and temperature not specified in the publication) [O'Hagan 2015]; 10 mM for fluoride (about, during turnover, pH and temperature not specified in the publication) [O'Hagan 2015]; 0.21 mM for S-adenosyl-L-methionine (pH 7.5, 26°C, recombinant enzyme) [Wang 2014]; 2.167 mM for fluoride (pH 7.5, 26°C, recombinant enzyme) [Wang 2014]; 0.0097 mM for 5-deoxy-5'-bromoadenosine (37°C, direct displacement reaction in the absence of L-methionine or S-adenosyl-L-methionine, pH not specified in the publication) [Lowe 2019]
kcat in Streptomyces cattleya: 0.0012 s-1 for fluoride [Dong 2004]; 0.074 s-1 for S-adenosyl-L-methionine [Dong 2004]; 2 s-1 for fluoride [Dong 2004]; 0.000012 s-1 for fluoride (mutant enzyme S158G, in 20 mM sodium phosphate buffer (pH 7.8), at 25°C) [Zhu 2007]; 0.000013 s-1 for fluoride (mutant enzyme S158G, in 20 mM sodium phosphate buffer (pH 7.8), at 25°C) [Zhu 2007]; 0.000067 s-1 for fluoride (mutant enzyme T80A, in 20 mM sodium phosphate buffer (pH 7.8), at 25°C) [Zhu 2007]; 0.000083 s-1 for S-adenosyl-L-methionine (mutant enzyme T80A, in 20 mM sodium phosphate buffer (pH 7.8), at 25°C) [Zhu 2007]; 0.0001 s-1 for fluoride (mutant enzyme S158A, in 20 mM sodium phosphate buffer (pH 7.8), at 25°C) [Zhu 2007]; 0.00015 s-1 for S-adenosyl-L-methionine (mutant enzyme S158A, in 20 mM sodium phosphate buffer (pH 7.8), at 25°C) [Zhu 2007]; 0.001 s-1 for S-adenosyl-L-methionine (mutant enzyme T80S, in 20 mM sodium phosphate buffer (pH 7.8), at 25°C) [Zhu 2007]; 0.001 s-1 for fluoride (mutant enzyme T80S, in 20 mM sodium phosphate buffer (pH 7.8), at 25°C) [Zhu 2007]; 0.001 s-1 for fluoride (wild type enzyme, in 20 mM sodium phosphate buffer (pH 7.8), at 25°C) [Zhu 2007]; 0.0012 s-1 for S-adenosyl-L-methionine (wild type enzyme, in 20 mM sodium phosphate buffer (pH 7.8), at 25°C) [Zhu 2007]; 0.0018 s-1 for fluoride (pH 7.5, 26°C, recombinant enzyme) [Wang 2014]; 0.0021 s-1 for S-adenosyl-L-methionine (pH 7.5, 26°C, recombinant enzyme) [Wang 2014]; 0.0003 s-1 for 5-deoxy-5'-bromoadenosine (37°C, direct displacement reaction in the absence of L-methionine or S-adenosyl-L-methionine, pH not specified in the publication) [Lowe 2019]
kcat/KM in Streptomyces cattleya: 0.035 mM-1 s-1 for 5-deoxy-5'-bromoadenosine (37°C, direct displacement reaction in the absence of L-methionine or S-adenosyl-L-methionine, pH not specified in the publication) [Lowe 2019]
Specific activity in Streptomyces cattleya: development of a coupled assay with SAM synthase and fluorinase [Cadicamo 2004]
Function in Streptomyces cattleya: metabolism (first enzyme in the fluorometabolite pathway to produce the mammalian toxin fluoroacetate and the antibiotic 4-fluorothreonine) [Deng 2008]; physiological function (part of 4-fluorothreonine biosynthesis) [Deng 2008]; physiological function (enzyme is essential for fluorometabolite production. Addition of 5'-fluoro-5'-deoxyadenosine to culture broth restores fluorometabolite production in the knockout mutant after a 48 h incubation, consistent with the metabolite supplementation by-passing knockout) [Zhao 2012]; metabolism (the enzyme is involved in secondary metabolism, delivering bioactive fluorinated natural products when the bacterium is grown in a medium containing fluoride) [O'Hagan 2015]; evolution (the enzyme belongs to the fluorinases group of the DUF62 enzyme family) [Wang 2014]; metabolism (enzyme NobA shows similar halide specificity and characteristics to the fluorination enzyme FlA of the fl pathway) [Wang 2014]; essential residue S158 of FlA plays critical role in fluoride binding and desolvation [Wang 2014]
Expression in Streptomyces cattleya: up-regulated (the fluorometabolite pathway is upregulated by increased fluoride ion levels, perhaps due to upregulation of f lG encoding a putative DNA binding regulatory protein) [O'Hagan 2015]
Source tissue in Streptomyces cattleya: culture condition:fluoride-grown cell [Dong 2004]
Variants in Streptomyces cattleya: D16A (inactive) [Zhu 2007]; D16N (3% activity compared to the wild type enzyme) [Zhu 2007]; D16S (inactive) [Zhu 2007]; F156A (3% activity compared to the wild type enzyme) [Zhu 2007]; F156V (25% activity compared to the wild type enzyme) [Zhu 2007]; S158A (38% activity compared to the wild type enzyme) [Zhu 2007]; S158G (8% activity compared to the wild type enzyme) [Zhu 2007]; T80A (15% activity compared to the wild type enzyme) [Zhu 2007]; T80S (95% activity compared to the wild type enzyme) [Zhu 2007]; engineering of the enzyme by substrate modulation: An acetylene functionality at the C-2 position of the adenosine substrate projects from the active site into the solvent, for 18F fluorination of bioconjugated peptides by the enzyme, extending a polyethylene glycol linker from the terminus of the acetylene allows the presentation of bioconjugation cargo to the enzyme for 18F labelling, method development and evaluation, overview [Thompson 2014]; the enzyme is used for [18F]-radiolabelling of bioactive peptides, overview [O'Hagan 2015]; immobilization of the purified recombinant enzyme on poly(glycidyl methacrylate-co-ethylene glycol dimethacrylate) (2:1) polymer monoliths, method development to imporve immobilization yields and enzyme activity, determination of stability of the immobilized enzyme and enzyme leakage, overview. The enzyme shows over 80% activity during 4 reaction cycles, and 20% activity remaining after the 6th cycle [Sergeev 2013a]
Subunits in Streptomyces cattleya: hexamer (6 * 32000, SDS-PAGE and electrospray mass spectrometry) [Schaffrath 2003]; hexamer (6 * 34402, (alpha,beta)3, recombinant enzyme, ESI-MS mass spectrometry) [Dong 2004]; the N-terminal domain has a central seven-stranded beta-sheet, which combines parallel and antiparallel strands sandwiched between alpha-helices, the C-terminal domain is composed of a five- and a four-stranded antiparallel beta-sheet [Dong 2004]; hexamer (a dimer of trimers) [O'Hagan 2006]; x * 34600 recombinant enzyme, SDS-PAGE [Wang 2014]
Molecular weight in Streptomyces cattleya: 32000 Da (6 * 32000, SDS-PAGE and electrospray mass spectrometry) [Schaffrath 2003]; 180000 Da (gel filtration) [Schaffrath 2003]; 34402 Da (6 * 34402, (alpha,beta)3, recombinant enzyme, ESI-MS mass spectrometry) [Dong 2004]; 34600 Da [Wang 2014]
pH optimum in Streptomyces cattleya: 7.9 (assay at) [Dong 2004]; 8 (assay at) [Thompson 2014, Sergeev 2013a]; 7.8 (assay at) [Thompson 2015]; 7 [Wang 2014]; 8.2 (recombinant enzyme with sbstrate methylaza-S-adenosyl-L-methionine) [Sergeev 2013b]
pH range in Streptomyces cattleya: 5.5-10 (activity range, profile overview) [Wang 2014]; 6.5-9.5 (activity range, profile overview) [Sergeev 2013b]
Temperature optimum in Streptomyces cattleya: 55 °C [Schaffrath 2003]; 37 °C (assay at) [Cadicamo 2004, Dong 2004, Thompson 2014, Thompson 2015]; 25 °C (assay at) [O'Hagan 2015]; 37 °C (the optimal temperature for fluorination reactivity is 37°C. At this temperature S-adenosyl-L-methionine degradation is also expedited. 26°C can provide acceptable activity and slow down the degradation of S-adenosyl-L-methionine and is therefore used for kinetic studies) [Wang 2014]; 38 °C (assay at) [Sergeev 2013a, Sergeev 2013b]
Stability in Streptomyces cattleya: water stabilizes the enzyme, thus water-absorbing polymer and ionic liquid is used to immobilize the enzyme and keep it surrounded by water [Iwai 2009]
Crystal structure in Streptomyces cattleya: purified recombinant wild-type and selenomethionine labelled enzyme with bound S-adenosyl-L-methionine, X-ray diffraction structure determination and analysis at 1.9 A resolution, structure modelling of monomers a and b [Dong 2004]; purified recombinant enzyme, free from tags or bound adenosine, complexed to 2'-deoxy-5'-fluoroadenosine, 4 mg/ml protein is incubated with 20 mM ligand at 25°C for 4 h, followed by crystallization using vapour diffusion against a reservoir containing 30% PEG 1000, 0.1 M phosphate-citrate pH 4.5, 0.2 M Li2SO4, X-ray diffraction structure determination and analysis at 2.4 A resolution, molecular replacement [Cobb 2006]; purified enzyme in complex with 5'-fluorodeoxy-2-ethynyladenosine, X-ray diffraction structure determination and analysis at 2.4 A resolution, molecular replacement [Thompson 2014]; purified enzyme in complex with 5',5'-difluorodeoxy-2-ethynyladenosine and tartrate, X-ray diffraction structure determination and analysis at 1.8 A resolution, molecular replacement using structure with PDB ID 1RQR [Thompson 2016a]; structure modelling of the fluoride ion/SAM prereaction complex at the active site of the fluorinase immediately prior to SN2 substitution, fluoride ion is modeled into the SAM-fluorinase cocomplex, which is solved by X-ray crystallography, overview [O'Hagan 2015]
Cloning in Streptomyces cattleya: gene flA, DNA sequence determination and analysis, overexpression of His-tagged enzyme in Escherichia coli strain BL21(DE3) and in strain B834(DE3), the latter results in the selenomethionine labeled enzyme [Dong 2004]; mutant enzymes expressed in Escherichia coli C43 (DE3) cells [Zhu 2007]; expression in Escherichia coli BL21 [Deng 2008]; expression in Escherichia coli BL21(DE3) [Deng 2008]; expression of His-tagged enzyme in Escherichia coli BL21(DE3) pLysS with plasmid pET28b+ [Iwai 2009]; gene flA, located at the center of the 10 kb gene Spencer cluster, genetic structure and organization, the f lA gene is located in close proximity to the corresponding f lB gene. Funtional recombinant expression in Salinispora tropica using gene replacement and replacing the gene salL that encodes chlorinase, EC 2.5.1.94, by gene flA from Streptomaces cattleya. The mutated Salinispora tropica strain produces fluorosalinosporamide [O'Hagan 2015]; gene flA, DNA and amino acid sequence determination and analysis, sequence comparisons, recombinant expression of wild-type His6-tagged enzymes in Escherichia coli strain BL21(DE3) [Wang 2014]; gene flA, recombinant expression of His-tagged enzyme in Escherichia coli strain BL21-Gold (DE3) pLysS [Sergeev 2013a, Sergeev 2013b]
Purification in Streptomyces cattleya: recombinant His-tagged enzyme from Escherichia coli by nickel affinity chromatography and gel filtration [Dong 2004]; nickel-affinity column [Iwai 2009]; recombinant wild-type His6-tagged enzymes from Escherichia coli strain BL21(DE3) by nickel affinity chromatography and gel filtration [Wang 2014]; recombinant His-tagged enzyme from Escherichia coli strain BL21-Gold (DE3) pLysS by nickel affinity chromatography and gel filtration [Sergeev 2013a]; recombinant His-tagged enzyme from Escherichia coli strain BL21-Gold(DE3)pLysS by nickel affinity chromatography and gel filtration [Sergeev 2013b]
Application in Streptomyces cattleya: analysis (the fluorinase enzyme from Streptomyces cattleya is applied as a catalyst for the efficient incorporation of [18F]-fluoride into [18F]-59-fluoro-59-deoxyadenosine, [18F]-59-fluoro-59-deoxyinosine and [18F]-5-fluoro-5-deoxyribose for positron emission tomography, PET, applications, useful for imaging tumors, monitoring the distribution of drugs and identifying cell and receptor degeneration in the brain, coupled enzyme system, overview) [Deng 2006a]; analysis (the enzyme is applied as a catalyst for the efficient incorporation of [18F]-fluoride into [18F]-59-fluoro-59-deoxyadenosine, [18F]-59-fluoro-59-deoxyinosine and [18F]-5-fluoro-5-deoxyribose for positron emission tomography, PET, applications, useful for imaging tumors, monitoring the distribution of drugs and identifying cell and receptor degeneration in the brain) [O'Hagan 2006]; synthesis (the enzyme is used in biotransformation reaction for production of fluorinated compounds, biotransformation protocols for coupled reaction systems, overview) [O'Hagan 2006]; biotechnology (fluorochemical production (18F-labelled organic compounds) for medicinal chemistry research (positron emission tomography), when enzyme acts together with other enzymes in the fluorometabolite production (purine nucleoside phosphorylase, isomerase, aldolase, enzyme generating fluoroacetaldehyde in a retro-aldol reaction, fluoroacetaldehyde dehydrogenase or pyridoxal phosphate-dependent enzyme) to generate fluoroacetaldehyde and 4-fluorothreonine) [Deng 2008]; biotechnology (production of radiolabelled nucleosides as tracers for cancer cell uptake studies via positron emission tomography) [Winkler 2008]; biotechnology the rate of the enzymatic fluorination reaction can be enhanced by using ionic liquids and immobilizing the enzyme with a water-absorbing polymer which stabilizes the enzyme, 1-octyl-3-methylimidazolium hexafluorophosphate and 1-hexyl-3-methylimidazolium hexafluorophosphate raise the conversion yield 2.4times or 1.6times compared to Tris-HCl buffer, pH 8.0, 1-hexyl-3-methylimidazolium tetrafluoroborate, 1-octyl-3-methylimidazolium tetrafluoroborate, 1-octyl-3-methylimidazolium hexafluorophosphate, and 1-hexyl-3-methylimidazolium hexafluorophosphate increase total conversation yields 2.2times to 4times more in immobilized compared to non-immobilized enzyme [Iwai 2009]; synthesis (preparation of sodium [18F]-fluoroacetate by generation of 5'-[18F]-fluoro-5'-deoxyadenosine by a fluorinase catalysed reaction of S-adenosyl-L-methionine with no carrier added [18F]-fluoride and then oxidation to [18F]-fluoroacetate by a Kuhn-Roth oxidative degradation. Na [18F]-fluoroacetate can be synthesized in 96% radiochemical purity) [Li 2010]
Application in Streptomyces cattleya: synthesis (one-pot three-step continuous enzymatic synthesis of 5-fluoro-5-deoxy-D-ribose from ATP and L-methionine using S-adenosyl-L-methionine synthase, fluorinase and methylthioadenosine nucleosidase in the presence of fluoride ions. The conversion yield is 22.6% of 5-fluoro-5-deoxy-D-ribose from ATP, while the fluoride ions are generated from BF4 ionic liquids and/or the biodegradation of benzotrifluoride in the synthetic process) [Iwai 2011]; synthesis (induced production of fluorosalinosporamide by replacing the chlorinase gene salL from Salinispora tropica with the fluorinase gene flA. Maximum yields of 4 mg/l fluorosalinosporamide production are detected at pH 6.0. The fluorosalinosporamide production yields are comparable to those attained through mutasynthesis. The major fluorinated component in the Salinispora tropica salL- flA+ extract is fluorosalinosporamide) [Eustaquio 2010]; synthesis (the enzyme is applicated in positron emission tomography (PET) as a result of its ability to catalyze C-18F bond formation in the presence of [18F]fluoride as the nucleophile. The enzymatic process has a technical advantage in the PET context because [18F]fluoride is generated in the cyclotron as a dilute solution in [18O]water, and the enzyme can use this form of aqueous fluoride directly. This feature obviates the usual requirement to secure dry [18F]fluoride by ion-exchange chromatography. The enzymatic process therefore offers the possibility to directly radiolabel biomolecules in the aqueous phase) [Thompson 2014]; pharmacology (a two-step radiolabelling protocol of a cancer relevant cRGD peptide is described where the fluorinase enzyme is used to catalyse a transhalogenation reaction to generate [18F]-5'-fluoro-5'-deoxy-2-ethynyladenosine, followed by a click reaction to an azide tethered cRGD peptide. This protocol offers efficient radiolabelling of a biologically relevant peptide construct in water at pH 7.8, 37°C in 2 hours, which is metabolically stable in rats and retains high affinity for alphavbeta3 integrin) [Thompson 2015]; synthesis (a two-step radiolabelling protocol of a cancer relevant cRGD peptide is described where the fluorinase enzyme is used to catalyse a transhalogenation reaction to generate [18F]-5'-fluoro-5'-deoxy-2-ethynyladenosine, followed by a click reaction to an azide tethered cRGD peptide. This protocol offers efficient radiolabelling of a biologically relevant peptide construct in water at pH 7.8, 37°C in 2 hours, which is metabolically stable in rats and retains high affinity for alphavbeta3 integrin) [Thompson 2015]
Application in Streptomyces cattleya: biotechnology (the enzyme is used for [18F]-radiolabelling of bioactive peptides, overview) [O'Hagan 2015]; synthesis (substrate tolerance allows a peptide cargo to be tethered to a 5'-chloro-5'-deoxynucleoside substrate for transhalogenation by the enzyme to a 5'-fluoro-5-deoxynucleoside. The reaction is successfully extended from that previously reported for a monomeric cyclic peptide (cRGD) to cargoes of dendritic scaffolds carrying two and four cyclic peptide motifs. The RGD peptide sequence is known to bind upregulated alphaVbeta3 integrin motifs on the surface of cancer cells and it is demonstrated that the fluorinated products have a higher affinity to alphaVbeta3 integrin than their monomeric counterparts. Tolerance of the fluorinase to these large multimeric peptides suggests that the C-2 position of a chlorinated nucleoside represents a site for the attachment of a diverse range of peptide cargos for use in enzymatic fluorination) [Thompson 2016b]
Names used in Streptomyces cattleya: 5'-FDA synthase [Cadicamo 2004, O'Hagan 2006]; 5'-FDAS [Cadicamo 2004, Dong 2004, Deng 2006a]; 5'-deoxy-5'-fluoroadenosine synthase [Dong 2004, Sergeev 2013b]; fluorination enzyme [Dong 2004]; 5'-fluoro-5'-deoxyadenosine synthase [Deng 2006a, O'Hagan 2006, Deng 2008]; fluorinase [Deng 2006a, O'Hagan 2006, Cobb 2006, Deng 2008, Deng 2006b, Zhao 2012, Thompson 2014, Thompson 2016a, Thompson 2015, O'Hagan 2015, Wang 2014, Sergeev 2013a, Sergeev 2013b, Thompson 2016b]; 5'-fluoro-5'-deoxy adenosine synthetase [Zhu 2007]; FDAS [Zhu 2007]; flA [Deng 2008, Wang 2014]; flA protein [Deng 2008]; fluorinase enzyme [Winkler 2008]; adenosyl-fluoride synthase [Iwai 2009]

References:
[Schaffrath 2003] Schaffrath, C.; Deng, H.; O’Hagan, D. Isolation and characterisation of 5’-fluorodeoxyadenosine synthase, a fluorination enzyme from Streptomyces cattleya (2003), FEBS Lett., 547, 111-114.
[O’Hagan 2002] O’Hagan, D.; Schaffrath, C.; Cobb, L.; Hamilton, J.T.G.; Murphy, C.D. Biosynthesis of an organofluorine molecule (2002), Nature, 416, 279.
[Cadicamo 2004] Cadicamo, C.D.; Courtieu, J.; Deng, H.; Meddour, A.; O'Hagan, D. Enzymatic fluorination in Streptomyces cattleya takes place with an inversion of configuration consistent with an SN2 reaction mechanism (2004), Chembiochem, 5, 685-690.
[Dong 2004] Dong, C.; Huang, F.; Deng, H.; Schaffrath, C.; Spencer, J.B.; O'Hagan, D.; Naismith, J.H. Crystal structure and mechanism of a bacterial fluorinating enzyme (2004), Nature, 427, 561-565.
[Deng 2006a] Deng, H.; Cobb, S.L.; Gee, A.D.; Lockhart, A.; Martarello, L.; McGlinchey, R.P.; OHagan, D.; Onega, M. Fluorinase mediated C-18F bond formation, an enzymatic tool for PET labelling (2006), Chem. Commun. (Camb. ), 2006, 652-654.
[O'Hagan 2006] O'Hagan, D. Recent developments on the fluorinase from Streptomyces cattleya (2006), J. Fluor. Chem., 127, 1479-1483.
[Cobb 2006] Cobb, S.L.; Deng, H.; McEwan, A.R.; Naismith, J.H.; OHagan, D.; Robinson, D.A. Substrate specificity in enzymatic fluorination. The fluorinase from Streptomyces cattleya accepts 2-deoxyadenosine substrates (2006), Org. Biomol. Chem., 4, 1458-1460.
[Zhu 2007] Zhu, X.; Robinson, D.A.; McEwan, A.R.; OHagan, D.; Naismith, J.H. Mechanism of enzymatic fluorination in Streptomyces cattleya (2007), J. Am. Chem. Soc., 129, 14597-14604.
[Deng 2008] Deng, H.; Cross, S.M.; McGlinchey, R.P.; Hamilton, J.T.; OHagan, D. In vitro reconstituted biotransformation of 4-fluorothreonine from fluoride ion: application of the fluorinase (2008), Chem. Biol., 15, 1268-1276.
[Winkler 2008] Winkler, M.; Domarkas, J.; Schweiger, L.; OHagan, D. Fluorinase-coupled base swaps: Synthesis of 18F-5'-Deoxy-5'-fluorouridines (2008), Angew. Chem. Int. Ed. Engl., 47, 10141-10143.
[Iwai 2009] Iwai, N.; Tanaka, T.; Kitazume, T. Utility of ionic liquid for improvement of fluorination reaction with immobilized fluorinase (2009), J. Mol. Catal. B, 59, 131-133.
[Deng 2006b] Deng, H.; Cobb, S.L.; McEwan, A.R.; McGlinchey, R.P.; Naismith, J.H.; O’Hagan, D.; Robinson, D.A.; Spencer, J.B. The fluorinase from Streptomyces cattleya is also a chlorinase (2006), Angew. Chem., 45, 759-762.
[Zhao 2012] Zhao, C.; Li, P.; Deng, Z.; Ou, H.Y.; McGlinchey, R.P.; OHagan, D. Insights into fluorometabolite biosynthesis in Streptomyces cattleya DSM46488 through genome sequence and knockout mutants (2012), Bioorg. Chem., 44, 1-7.
[Li 2010] Li, X.G.; Domarkas, J.; OHagan, D. Fluorinase mediated chemoenzymatic synthesis of [18F]-fluoroacetate (2010), Chem. Commun. (Camb. ), 46, 7819-7821.
[Iwai 2011] Iwai, N.; Kitahara, Y.; Kitazume, T. One-pot three-step continuous enzymatic synthesis of 5-fluoro-5-deoxy-D-ribose (2011), J. Mol. Catal. B, 73, 1-4.
[Eustaquio 2010] Eustaquio, A.S.; OHagan, D.; Moore, B.S. Engineering fluorometabolite production: fluorinase expression in Salinispora tropica yields fluorosalinosporamide (2010), J. Nat. Prod., 73, 378-382.
[Thompson 2014] Thompson, S.; Zhang, Q.; Onega, M.; McMahon, S.; Fleming, I.; Ashworth, S.; Naismith, J.H.; Passchier, J.; O'Hagan, D. A localized tolerance in the substrate specificity of the fluorinase enzyme enables last-step 18F fluorination of a RGD peptide under ambient aqueous conditions (2014), Angew. Chem. Int. Ed. Engl., 53, 8913-8918.
[Thompson 2016a] Thompson, S.; McMahon, S.A.; Naismith, J.H.; OHagan, D. Exploration of a potential difluoromethyl-nucleoside substrate with the fluorinase enzyme (2016), Bioorg. Chem., 64, 37-41.
[Thompson 2015] Thompson, S.; Onega, M.; Ashworth, S.; Fleming, I.N.; Passchier, J.; OHagan, D. A two-step fluorinase enzyme mediated (18)F labelling of an RGD peptide for positron emission tomography (2015), Chem. Commun. (Camb.), 51, 13542-13545.
[O'Hagan 2015] O'Hagan, D.; Deng, H. Enzymatic fluorination and biotechnological developments of the fluorinase (2015), Chem. Rev., 115, 634-649.
[Wang 2014] Wang, Y.; Deng, Z.; Qu, X. Characterization of a SAM-dependent fluorinase from a latent biosynthetic pathway for fluoroacetate and 4-fluorothreonine formation in Nocardia brasiliensis (2014), F1000Res., 3, 61-73.
[Sergeev 2013a] Sergeev, M.; Morgia, F.; Javed, M.; Doi, M.; Keng, P. Polymer-immobilized fluorinase: recyclable catalyst for fluorination reactions (2013), J. Mol. Catal. B, 92, 51-56.
[Sergeev 2013b] Sergeev, M.; Morgia, F.; Javed, M.; Doi, M.; Keng, P. Enzymatic radiofluorination: fluorinase accepts methylaza-analog of SAM as substrate for FDA synthesis (2013), J. Mol. Catal. B, 97, 74-79.
[Thompson 2016b] Thompson, S.; Fleming, I.N.; OHagan, D. Enzymatic transhalogenation of dendritic RGD peptide constructs with the fluorinase (2016), Org. Biomol. Chem., 14, 3120-3129.
[Lowe 2019] Lowe, P.T.; Cobb, S.L.; OHagan, D. An enzymatic Finkelstein reaction fluorinase catalyses direct halogen exchange (2019), Org. Biomol. Chem., 17, 7493-7496 .